A biochemical reaction

## Equation
Nitrite + NADP+ + H2O <=> Nitrate + NADPH + H+

## Compounds
  H2O (C00001, H2O)
  NADPH (C00005, C21H30N7O17P3)
  NADP+ (C00006, C21H29N7O17P3)
  H+ (C00080, H)
  Nitrite (C00088, HNO2)
  Nitrate (C00244, HNO3)

## Substrate-product pairs
  NADPH / NADP+ (RC00001)
  Nitrite / Nitrate (RC02812)

## Pathways
  Nitrogen metabolism (map00910)
  Metabolic pathways (map01100)
  Microbial metabolism in diverse environments (map01120)
  Nitrogen cycle (map01310)

## Modules
  Assimilatory nitrate reduction, nitrate => ammonia (M00531)

The reaction described above: nitrite:NADP+ oxidoreductase
KEGG reaction R00796
Also called: NADPH:nitrate oxidoreductase

## Enzymes
  and (EC 1.7.1.2)
  and (EC 1.7.1.3)

## Orthologs
  nitrate reductase (NAD(P)H) (NR, K10534): Arabidopsis NIA2, NIA1

## Comment
  NAD+ (ec 1.7.1.2, see R00794)

## Cross-references
  RHEA: 19064
